Persulfide dioxygenase (Zgc:85680, ethe1, UniProt Q6NWI8)

Organism: not recorded

Reactions catalysed
S-Sulfanylglutathione + Oxygen + Water => Glutathione + Sulfite